methylamine(out) = methylamine(in)
Rhea reaction RHEA:74391

Left side:
- methylamine [methylammonium] (outside): CHEBI:59338; formula CH6N, charge 1; SMILES C[NH3+]
Right side:
- methylamine [methylammonium] (inside): CHEBI:59338; formula CH6N, charge 1; SMILES C[NH3+]
Reaction SMILES (left to right): C[NH3+]>>C[NH3+]
Status: approved, transport across a membrane, chemically balanced.

Enzymes curated in Swiss-Prot (44 proteins, 15 organisms):
- Homo sapiens (Human): AQP8, Aquaporin-8 (O94778; experimental; PMID:15948717); CLDN15, Claudin-15 (P56746; experimental; PMID:31188544, PMID:35650657); CLDN2, Claudin-2 (P57739; by similarity); CLDN10, Claudin-10 (P78369; experimental; PMID:35650657); RHAG, Ammonium transporter Rh type A (Q02094; experimental; PMID:15856280, PMID:21849667, PMID:26354748); RHBG, Ammonium transporter Rh type B (Q9H310; physiological direction left-to-right; experimental; PMID:15284342, PMID:15929723); RHCG, Ammonium transporter Rh type C (Q9UBD6; physiological direction left-to-right; experimental; PMID:14761968, PMID:15929723)
- Mus musculus (Mouse): Cldn2, Claudin-2 (O88552; experimental; PMID:19114638); Aqp8, Aquaporin-8 (P56404; by similarity); Rhbg, Ammonium transporter Rh type B (Q8BUX5; physiological direction left-to-right; experimental; PMID:15353405, PMID:16131648, PMID:20592240, PMID:27681563); Rhag, Ammonium transporter Rh type A (Q9QUT0; experimental; PMID:19807729); Rhcg, Ammonium transporter Rh type C (Q9QXP0; physiological direction left-to-right; experimental; PMID:16131648); Cldn15, Claudin-15 (Q9Z0S5; by similarity); Cldn10, Claudin-10 (Q9Z0S6; by similarity)
- Plasmodium falciparum (isolate 3D7): AQP, Aquaglyceroporin (Q8II36; experimental; PMID:16889642)
- Rattus norvegicus (Rat): Cldn15, Claudin-15 (D3ZQJ0; by similarity); Aqp8, Aquaporin-8 (P56405; experimental; PMID:15988592, PMID:23299935); Rhbg, Ammonium transporter Rh type B (Q68FT6; physiological direction left-to-right; by similarity); Rhag, Ammonium transporter Rh type A (Q7TNK7; by similarity); Rhcg, Ammonium transporter Rh type C (Q7TNN9; physiological direction left-to-right; by similarity)
- Bos taurus (Bovine): CLDN15, Claudin-15 (Q2KIY2; by similarity); RHCG, Ammonium transporter Rh type C (Q2T9S6; physiological direction left-to-right; by similarity); CLDN10, Claudin-10 (Q5E9L0; by similarity); CLDN2, Claudin-2 (Q765P1; by similarity); RHBG, Ammonium transporter Rh type B (Q95M77; physiological direction left-to-right; by similarity); RHAG, Ammonium transporter Rh type A (Q9GKN7; by similarity)
- Canis lupus familiaris (Dog) (Canis familiaris): RHCG, Ammonium transporter Rh type C (Q3BCQ4; physiological direction left-to-right; by similarity); RHAG, Ammonium transporter Rh type A (Q3BCQ5; by similarity); RHBG, Ammonium transporter Rh type B (Q4VUI0; physiological direction left-to-right; by similarity); CLDN2, Claudin-2 (Q95KM6; by similarity)
- Gorilla gorilla gorilla (Western lowland gorilla): RHBG, Ammonium transporter Rh type B (Q8WMW2; physiological direction left-to-right; by similarity)
- Macaca mulatta (Rhesus macaque): RHCG, Ammonium transporter Rh type C (Q20CR3; physiological direction left-to-right; by similarity); RHBG, Ammonium transporter Rh type B (Q8WNQ6; physiological direction left-to-right; by similarity)
- Notomys alexis (Spinifex hopping mouse): AQP8, Aquaporin-8 (Q5I4F8; by similarity)
- Oryctolagus cuniculus (Rabbit): RHCG, Ammonium transporter Rh type C (Q95JD3; physiological direction left-to-right; by similarity); RHBG, Ammonium transporter Rh type B (Q95JD4; physiological direction left-to-right; by similarity)
- Pan troglodytes (Chimpanzee): RHCG, Ammonium transporter Rh type C (Q3BCQ7; physiological direction left-to-right; by similarity); RHBG, Ammonium transporter Rh type B (Q95M74; physiological direction left-to-right; by similarity)
- Papio hamadryas (Hamadryas baboon): RHBG, Ammonium transporter Rh type B (Q8WNQ5; physiological direction left-to-right; by similarity)
- Pongo abelii (Sumatran orangutan) (Pongo pygmaeus abelii): RHCG, Ammonium transporter Rh type C (Q5NVA3; physiological direction left-to-right; by similarity); CLDN10, Claudin-10 (Q5R8E5; by similarity)
- Pongo pygmaeus (Bornean orangutan): RHBG, Ammonium transporter Rh type B (Q8WMW0; physiological direction left-to-right; by similarity)
- Sus scrofa (Pig): RHCG, Ammonium transporter Rh type C (Q19KI0; physiological direction left-to-right; by similarity); RHBG, Ammonium transporter Rh type B (Q95M75; physiological direction left-to-right; by similarity)

Literature: PMID:15948717, PMID:27681563, PMID:15988592, PMID:20592240
